Ankrah2021 - Genome scale metabolic model of Drosophila gut microbe Acetobacter pomorum (BioModels MODEL2002040003): Arginine metabolism
Organism: Acetobacter pomorum
6 reactions and 5 genes.

1. Arginine decarboxylase, EC 4.1.1.19
   L-Arginine + H+ → Agmatine + CO2  (cytoplasm)
   Genes: ApDm4_1390

2. Ornithine Decarboxylase, EC 4.1.1.17
   H+ + Ornithine → CO2 + Putrescine  (cytoplasm)
   Genes: ApDm4_1390 or ApDm4_0979

3. Spermidine synthase, EC 2.5.1.16
   S-Adenosylmethioninamine + Putrescine → 5-Methylthioadenosine + H+ + Spermidine  (cytoplasm)
   Genes: ApDm4_1297

4. Methylthioadenosine nucleosidase, EC 3.2.2.16, 3.2.2.9
   5-Methylthioadenosine + H2O → 5-Methylthio-D-ribose + Adenine  (cytoplasm)
   Genes: ApDm4_1684

5. Adenosylmethionine decarboxylase, EC 4.1.1.50
   S-Adenosyl-L-methionine + H+ → S-Adenosylmethioninamine + CO2  (cytoplasm)
   Genes: ApDm4_1298

6. Aminopropylcadaverine synthase, EC 2.5.1.16
   1,5-Diaminopentane + S-Adenosylmethioninamine → 5-Methylthioadenosine + H+ + N-3-aminopropyl-1,5-diaminopentane  (cytoplasm)
   Genes: ApDm4_1297